A0A0J9YUX1
Organism: Mus musculus

Ligands in cell-cell communication lists:
A0A0R4J063: listed by OmniPath ligrecextra; PMID 16597617
D3YWD4: listed by OmniPath ligrecextra; PMID 8663044
Fgf1 (Fibroblast growth factor 1): listed by OmniPath ligrecextra; stimulation; PMID 10574949, 22244757, 16597617, 17145710, 25772309, 9045692, 14732692, 22298955, 8576175, 22955284
Fgf10 (Fibroblast growth factor 10): listed by OmniPath ligrecextra
Fgf11 (Fibroblast growth factor 11): listed by OmniPath ligrecextra; PMID 16597617
Fgf12 (Fibroblast growth factor 12): listed by OmniPath ligrecextra; PMID 16597617
Fgf13 (Fibroblast growth factor 13): listed by OmniPath ligrecextra; PMID 16597617
Fgf15 (Fibroblast growth factor 15): listed by OmniPath ligrecextra; stimulation; PMID 25772309, 16597617
Fgf16 (Fibroblast growth factor 16): listed by OmniPath ligrecextra; stimulation; PMID 25772309, 16597617
Fgf17 (Fibroblast growth factor 17): listed by OmniPath ligrecextra; stimulation; PMID 25772309, 10751172, 16597617
Fgf18 (Fibroblast growth factor 18): listed by OmniPath ligrecextra; stimulation; PMID 15781473, 25772309, 10751172, 16597617
Fgf2 (Fibroblast growth factor 2): listed by OmniPath ligrecextra; stimulation; PMID 22298955, 10574949, 15780951, 25772309, 8663044, 16597617, 9045692
Fgf20 (Fibroblast growth factor 20): listed by OmniPath ligrecextra; stimulation; PMID 25772309, 16597617
Fgf21 (Fibroblast growth factor 21): listed by OmniPath ligrecextra; stimulation; PMID 25772309, 16597617
Fgf23 (Fibroblast growth factor 23): listed by OmniPath ligrecextra; stimulation; PMID 25772309, 12032146, 16597617, 37286607
Fgf4 (Fibroblast growth factor 4): listed by OmniPath ligrecextra; PMID 11486033, 8663044, 25772309, 16597617, 9045692
Fgf5 (Fibroblast growth factor 5): listed by OmniPath ligrecextra; PMID 8663044, 25772309, 16597617, 9045692
Fgf6 (Fibroblast growth factor 6): listed by OmniPath ligrecextra; PMID 8663044, 25772309, 16597617
Fgf7 (Fibroblast growth factor 7): listed by OmniPath ligrecextra; PMID 8663044, 9045692
Fgf9 (Fibroblast growth factor 9): listed by OmniPath ligrecextra; stimulation; PMID 10574949, 16597617, 8576175, 25772309, 8663044, 15231666, 23331499
Hsp90aa1 (Heat shock protein HSP 90-alpha): listed by OmniPath ligrecextra; PMID 21487019
Il17rd (Interleukin-17 receptor D): listed by OmniPath ligrecextra; inhibition
Kl (Klotho): listed by OmniPath ligrecextra; PMID 37286607
Klb (Beta-klotho): listed by OmniPath ligrecextra; stimulation
Q80ZL6: listed by OmniPath ligrecextra; PMID 11486033, 10574949, 22244757, 25772309, 8663044, 16597617